ATP + D-Glycerate 3-phosphate = ADP + 1,3-Bisphospho-D-glyceric acid ( Glycolysis and Gluconeogenesis )
Source: INOH, through Pathway Commons. Organism: Homo sapiens.
The pairs below are inferred automatically from reactions and complexes. Any citations are for those, not for the pair itself. Where INOH names a whole class, such as kinases, every member is listed, tested or not.

Relations between its molecules:
Each of 3-phospho-D-glyceroyl dihydrogen phosphate, 3-phospho-D-glyceric acid is consumed under control of PGK1, PGK2.
3-phospho-D-glyceroyl dihydrogen phosphate is used to produce 3-phospho-D-glyceric acid, ATP.
3-phospho-D-glyceric acid is used to produce 3-phospho-D-glyceroyl dihydrogen phosphate.
Each of PGK1, PGK2 controls production of 3-phospho-D-glyceric acid, 3-phospho-D-glyceroyl dihydrogen phosphate.
3-phospho-D-glyceroyl dihydrogen phosphate reacts with ADP.

Genes (2): PGK1, PGK2
Small molecules (4): 3-phospho-D-glyceric acid; 3-phospho-D-glyceroyl dihydrogen phosphate; ADP; ATP